Pathway figure: MdJa2 Participates in the Brassinosteroid Signaling Pathway to Regulate the Synthesis of Anthocyanin and Proanthocyanidin in Red-Fleshed Apple
Paper: MdJa2 Participates in the Brassinosteroid Signaling Pathway to Regulate the Synthesis of Anthocyanin and Proanthocyanidin in Red-Fleshed Apple. Mengyu Su, et al. Front Plant Sci. 2022;13:830349. PMC9125324, F8

Caption: Proposed model for BR-regulated anthocyanin and proanthocyanidin biosynthesis mediated by the interaction between MdJa2 and MdBZR1. When plants are treated with BR, MdJa2 accumulates and most MdBZR1 proteins exist in a dephosphorylated active state, which considerably increases the possibility that MdBZR1 and MdJa2 will form a complex. This complex inhibits anthocyanin and PA synthesis by modulating the transcriptions of downstream target genes. P indicates phosphorylation modification, CArG-motif indicates binding element, vertical line indicates inhibition, and bold vertical line indicates enhanced inhibition.
